Organisms with evidence: Clostridium sp. ATCC 29733, Eggerthella sp. CAG:298, Homo sapiens, Eggerthella lenta DSM 2243, Escherichia coli str. K-12 substr. MG1655, Bacteroides fragilis NCTC 9343, Stenotrophomonas maltophilia, Mediterraneibacter gnavus ATCC 29149
Source: MetaCyc
The source copy stores no step order; order and directions below are inferred from shared metabolites.

Reaction steps:
1. 3α,7α,12β-trihydroxy-5β-cholan-24-oate + NADP+ <=> 3α,7α-dihydroxy-12-oxo-5β-cholan-24-oate + NADPH + H+ (EC 1.1.1.238)
   enzyme: 3α,7α-dihydroxy-12-oxo-5β-cholanate reductase, gene not recorded (protein 12β-hydroxysteroid dehydrogenase)
2. H+ + NADPH + 3α,7α-dihydroxy-12-oxo-5β-cholan-24-oate <=> cholate + NADP+ (EC 1.1.1.176)
   enzyme: cholate 12α-hydroxy dehydrogenase [Clostridium sp. ATCC 29733], encoded by P21215 (HMPREF0262_01073); inhibited by pyridoxal 5'-phosphate, p-hydroxymercuribenzoate, Hg2+, Cu2+, Ag+
   enzyme: cholate 12alpha-hydroxy dehydrogenase [Eggerthella sp. CAG:298], encoded by BN592_00770 (R7AM69)
3. cholate + NAD+ <=> 3-dehydrocholate + NADH + H+ (EC 1.1.1.52)
   enzyme: retinol dehydrogenase 9 [Homo sapiens], encoded by DHRS9 (UNQ835/PRO1773)
   enzyme: cholate 3α-hydroxy dehydrogenase, gene not recorded (protein 3α-hydroxysteroid dehydrogenase)
   enzyme: 3α hydroxysteroid dehydrogenase III [Homo sapiens], encoded by AKR1C2 (P52895)
   enzyme: cholate 3α-dehydrogenase [Eggerthella lenta DSM 2243], encoded by Elen_0690
   enzyme: 3,7,12-trioxo-5β-cholanate dehydrogenase [Eggerthella sp. CAG:298], encoded by BN592_00769 (R7B6R4)
4. 3-dehydrocholate + NADH + H+ <=> isocholate + NAD+ (EC 1.1.1.391)
   enzyme: 3-oxo-cholate 3β-dehydrogenase [Eggerthella lenta DSM 2243], encoded by Elen_0198
   enzyme: 3-dehydrocholate reductase, gene not recorded (protein NAD-dependent bile acid 3β-dehydrogenase)
   enzyme: 3-dehydrocholate 3beta-reductase [Eggerthella sp. CAG:298], encoded by BN592_00768 (R7AF73)
5. cholate + NAD+ => H+ + NADH + 3α,12α-dihydroxy-7-oxo-5β-cholan-24-oate (EC 1.1.1.159)
   enzyme: 7-α-hydroxysteroid dehydrogenase [Escherichia coli], encoded by hdhA (b1619); inhibited by diethylpyrocarbonate, iron dichloride, N-bromosuccinimide, iron(III) chloride, Hg2+, nickel sulfate, Zn2+, Cu2+, cobalt chloride; located in cytosol
   enzyme: cholate 7α-hydroxy dehydrogenase [Bacteroides fragilis], encoded by hdhA (Q9S3U5); inhibited by Hg2+, p-hydroxymercuribenzoate
   enzyme: cholate 7α-dehydrogenase [Stenotrophomonas maltophilia], encoded by ARC78_08055 (A0A0R0ADD3)
   follows step 2
6. 3α,12α-dihydroxy-7-oxo-5β-cholan-24-oate + NADPH + H+ <=> 7-epicholate + NADP+ (EC 1.1.1.201)
   enzyme: 3α,12α-dihydroxy-7-oxo-5β-cholanate reductase, gene not recorded (protein 7β-hydroxysteroid dehydrogenase)
7. deoxycholate + NADP+ <=> 12-dehydrodeoxycholate + NADPH + H+ (EC 1.1.1.176)
   enzyme: deoxycholate 12alpha-dehydrogenase [Eggerthella sp. CAG:298], encoded by BN592_00770 (R7AM69)
8. 12-dehydrodeoxycholate + NADPH + H+ => 12-epideoxycholate + NADP+ (EC 1.1.1.238)
   no enzyme is linked to this step in the database
9. chenodeoxycholate + NAD+ <=> 7α-hydroxy-3-oxo-5β-cholanate + NADH + H+ (EC 1.1.1.52)
   enzyme: chenodeoxycholate 3α-dehydrogenase [Eggerthella lenta DSM 2243], encoded by Elen_0690
   enzyme: chenodeoxycholate 3alpha dehydrogenase [Eggerthella sp. CAG:298], encoded by BN592_00769 (R7B6R4)
10. 7α-hydroxy-3-oxo-5β-cholanate + NADPH + H+ => isochenodeoxycholate + NADP+ (EC 1.1.1.393)
   enzyme: 3-oxo-chenodeoxycholate 3-dehydrogenase [Mediterraneibacter gnavus ATCC 29149], encoded by RUMGNA_00694
11. chenodeoxycholate + NAD+ => 7-oxolithocholate + NADH + H+ (EC 1.1.1.159)
   enzyme: chenodeoxycholate 7α-dehydrogenase [Stenotrophomonas maltophilia], encoded by ARC78_08055 (A0A0R0ADD3)
12. 7-oxolithocholate + NADPH + H+ <=> ursodeoxycholate + NADP+ (EC 1.1.1.201)
   enzyme: 7-oxolithocholate reductase [Mediterraneibacter gnavus ATCC 29149], encoded by RUMGNA_02585

Genes (12): P21215, BN592_00770, DHRS9, AKR1C2, Elen_0690, BN592_00769, Elen_0198, BN592_00768, hdhA, ARC78_08055, RUMGNA_00694, RUMGNA_02585

Pathway name: bile acids epimerization

Identifier: PWY-6518
Synonyms: bile acid metabolism (bacteria); bile acid conjugate metabolism (bacteria); bile salt metabolism (bacteria); cholate epimerization
Pathway class: Bile Acid Degradation; Metabolic Clusters
Sub-pathways: ursodeoxycholate biosynthesis (bacteria); bile acids 7-O epimerization; bile acids 3-O-epimerization; bile acids 12-O-epimerization
Expected taxonomic range: Bacteria
